MROH7-TTC4 (Homo sapiens): relations recorded in Comparative Toxicogenomics Database

MROH7-TTC4 is affected by doxorubicin [PMID 29803840]; ethylparaben [PMID 37690743]; triclosan [PMID 30510588].